One subsystem of Recon3D, a genome-scale metabolic model of Homo sapiens: 573 reactions and 55 genes (part 3 of 3).

373. Uptake of losartan via diffusion into enterocytes
   Losartan [extracellular space] <=> Losartan [cytosol]

374. LSTNitr
   Losartan [cytosol] <=> Losartan [endoplasmic reticulum]

375. Oxidation of losartan to Losartan-M1 in hepatocytes
   H+ + Losartan + NADPH + O2 => H2O + Losartan-M1 + NADP+  (endoplasmic reticulum)
   Genes: CYP2C9 or CYP3A4

376. LSTNM1itr
   Losartan-M1 [cytosol] <=> Losartan-M1 [endoplasmic reticulum]

377. Oxidation of losartan to Losartan-M2 in hepatocytes
   H+ + Losartan + NADPH + O2 => H2O + Losartan-M2 + NADP+  (endoplasmic reticulum)
   Genes: CYP2C9 or CYP3A4

378. LSTNM2itr
   Losartan-M2 [cytosol] <=> Losartan-M2 [endoplasmic reticulum]

379. Oxidation of losartan to Losartan-M5 in hepatocytes
   H+ + Losartan + NADPH + O2 => H2O + Losartan-M5 + NADP+  (endoplasmic reticulum)
   Genes: CYP2C9 or CYP3A4

380. LSTNM5itr
   Losartan-M5 [cytosol] <=> Losartan-M5 [endoplasmic reticulum]

381. Oxidation of losartan to active metabolite EXP3174 (M6) in hepatocytes
   Losartan + O2 => H2O + H+ + Losartan-E3174/ losartan-M6  (endoplasmic reticulum)
   Genes: CYP2C9 or CYP3A4

382. Glucuronidation of losartan-M6 to losartan-M4 in hepatocytes
   Losartan-E3174/ losartan-M6 + UDP-D-glucuronate => Losartan-M4 (glucuronide derivative) + UDP  (endoplasmic reticulum)

383. LSTNM4itr
   Losartan-M4 (glucuronide derivative) [cytosol] <=> Losartan-M4 (glucuronide derivative) [endoplasmic reticulum]

384. LST4EXPitr
   Losartan-E3174/ losartan-M6 [endoplasmic reticulum] <=> Losartan-E3174/ losartan-M6 [cytosol]

385. Formation of losartan-N1-glucuronide in hepatocytes
   Losartan + UDP-D-glucuronate => Losartan-N1-glucuronide + UDP  (endoplasmic reticulum)
   Genes: UGT1A10

386. LSTN1GLUCitr
   Losartan-N1-glucuronide [cytosol] <=> Losartan-N1-glucuronide [endoplasmic reticulum]

387. Glucuronidation of losartan to losartan-M7/Losartan-N2-glucuronide in hepatocytes
   Losartan + UDP-D-glucuronate => Losartan-N2-glucuronide / Losartan-M7 + UDP  (endoplasmic reticulum)
   Genes: UGT1A1 or UGT1A3 or UGT1A4 or UGT1A7 or UGT1A8 or UGT1A9 or UGT1A10 or UGT2B7 or UGT2B17

388. LSTNM7itr
   Losartan-N2-glucuronide / Losartan-M7 [endoplasmic reticulum] <=> Losartan-N2-glucuronide / Losartan-M7 [cytosol]

389. Uptake of Losartan-N2-glucuronide / Losartan-M7 into hepatocytes via diffusion
   Losartan-N2-glucuronide / Losartan-M7 [extracellular space] <=> Losartan-N2-glucuronide / Losartan-M7 [cytosol]

390. Efflux of Losartan-N1-glucuronide into hepatic vein
   Losartan-N1-glucuronide [cytosol] <=> Losartan-N1-glucuronide [extracellular space]

391. Efflux of Losartan-M1 into hepatic vein
   Losartan-M1 [cytosol] <=> Losartan-M1 [extracellular space]

392. Efflux of Losartan-M2 into hepatic vein
   Losartan-M2 [cytosol] <=> Losartan-M2 [extracellular space]

393. Conversion of lactone to open acid form of rosuvastatin
   2 H2O + Rosuvastatin-5S-lactone => 2 H+ + Rosuvastatin  (cytosol)
   Genes: PON3

394. Efflux of Losartan-M4 (glucuronide derivative) into hepatic vein
   Losartan-M4 (glucuronide derivative) [cytosol] <=> Losartan-M4 (glucuronide derivative) [extracellular space]

395. Efflux of Losartan-M5 into hepatic vein
   Losartan-M5 [cytosol] <=> Losartan-M5 [extracellular space]

396. Efflux of thiomethyl-sulphoxide-acetaminophen-glucuronide into hepatic vein
   ATP [cytosol] + H2O [cytosol] + Thiomethyl-sulphoxide-acetaminophen-glucuronide [cytosol] => ADP [cytosol] + H+ [cytosol] + Phosphate [cytosol] + Thiomethyl-sulphoxide-acetaminophen-glucuronide [extracellular space]

397. Uptake of nifedipine into enterocytes
   Nifedipine [extracellular space] <=> Nifedipine [cytosol]

398. Oxidation of nifepine to nitropyridine metabolite in hepatocytes
   NADP+ + Nifedipine => H+ + NADPH + Nitropyridine metabolite of nifedipine  (cytosol)

399. Exit of nitropyridine metabolite of nifedipine into portal vein
   Nitropyridine metabolite of nifedipine [cytosol] <=> Nitropyridine metabolite of nifedipine [extracellular space]

400. NFDNPYitr
   Nitropyridine metabolite of nifedipine [cytosol] <=> Nitropyridine metabolite of nifedipine [endoplasmic reticulum]

401. Hydrogen peroxide transport, endoplasmic reticulum
   Hydrogen peroxide [cytosol] <=> Hydrogen peroxide [endoplasmic reticulum]

402. PAPSitr
   3'-Phosphoadenylyl sulfate [endoplasmic reticulum] <=> 3'-Phosphoadenylyl sulfate [cytosol]

403. Conjugation of cyclosporine with sulphate for excretion in hepatocytes
   Cyclosporine + 3'-Phosphoadenylyl sulfate => Cyclosporine-sulphate + H+ + Adenosine 3',5'-bisphosphate  (cytosol)

404. Efflux of cyclosporine-sulphate into bile
   ATP [cytosol] + Cyclosporine-sulphate [cytosol] + H2O [cytosol] => ADP [cytosol] + Cyclosporine-sulphate [extracellular space] + H+ [cytosol] + Phosphate [cytosol]

405. Efflux of cyclosporine-sulphate into hepatic vein
   Cyclosporine-sulphate [cytosol] <=> Cyclosporine-sulphate [extracellular space]

406. Sulphation of acetaminophen in hepatocytes
   Acetaminophen/paracetamol + 3'-Phosphoadenylyl sulfate => H+ + Adenosine 3',5'-bisphosphate + Sulphate-conjugate-acetaminophen  (cytosol)
   Genes: SULT1A1

407. Efflux of acetaminophen-sulphate into hepatic vein
   ATP [cytosol] + H2O [cytosol] + Sulphate-conjugate-acetaminophen [cytosol] => ADP [cytosol] + H+ [cytosol] + Phosphate [cytosol] + Sulphate-conjugate-acetaminophen [extracellular space]
   Genes: ABCC3 or ABCC4

408. 3OHACMPitr
   3-hydroxy-acetaminophen [cytosol] <=> 3-hydroxy-acetaminophen [endoplasmic reticulum]

409. AM1CGLCitr
   AM1c-glucuronide (cyclosporine) [cytosol] <=> AM1c-glucuronide (cyclosporine) [endoplasmic reticulum]

410. Efflux of 3-OH-acetaminophen into hepatic vein
   3-hydroxy-acetaminophen [cytosol] + ATP [cytosol] + H2O [cytosol] => 3-hydroxy-acetaminophen [extracellular space] + ADP [cytosol] + H+ [cytosol] + Phosphate [cytosol]

411. Oxidation of 3-alpha-iso-pravastatin to 5,6-epoxy-3-alpha-iso-pravastatin in hepatocytes
   3-alpha-iso-pravastatin + H+ + NADPH + O2 => 5,6-epoxy-3-alpha-iso-pravastatin + H2O + NADP+  (endoplasmic reticulum)
   Genes: CYP3A4

412. 56EPPVSitr
   5,6-epoxy-3-alpha-iso-pravastatin [endoplasmic reticulum] <=> 5,6-epoxy-3-alpha-iso-pravastatin [cytosol]

413. Exit of 5,6-epoxy-3-alpha-iso-pravastatin into hepatic vein
   5,6-epoxy-3-alpha-iso-pravastatin [cytosol] <=> 5,6-epoxy-3-alpha-iso-pravastatin [extracellular space]

414. Efflux of 5,6-epoxy-3-alpha-iso-pravastatin into bile
   5,6-epoxy-3-alpha-iso-pravastatin [cytosol] + ATP [cytosol] + H2O [cytosol] => 5,6-epoxy-3-alpha-iso-pravastatin [extracellular space] + ADP [cytosol] + H+ [cytosol] + Phosphate [cytosol]
   Genes: ABCC2 or ABCG2 or ABCB11

415. Exit of 5-hydroxy-fluvastatin-glucuronide into hepatic vein for excretion in urine
   5-hydroxy-fluvastatin-glucuronide [cytosol] <=> 5-hydroxy-fluvastatin-glucuronide [extracellular space]

416. Uptake of 1-OH-midazolam-glucuronide into hepatocytes
   1'-OH-midazolam-glucuronide [extracellular space] <=> 1'-OH-midazolam-glucuronide [cytosol]

417. 1HMDGLUCitr
   1'-OH-midazolam-glucuronide [endoplasmic reticulum] <=> 1'-OH-midazolam-glucuronide [cytosol]

418. Beta oxidation of 3-S-hydroxy-pravastatin-CoA to tatranor-CoA derivative in hepatocytes, mitochondria
   3'-S-hydroxy-pravastatin-CoA + 2 CoA + 2 FAD + 2 H2O + 2 NAD+ => 3'-S-hydroxy-pravastatin-tetranor-CoA + 2 Acetyl-CoA + 2 FADH2 + 2 H+ + 2 NADH + O2  (mitochondria)
   Genes: ACADVL or HADHA or HADHB

419. Efflux of 6-hydroxy-fluvastatin into bile for excretion into faeces
   6-hydroxy-fluvastatin [cytosol] + ATP [cytosol] + H2O [cytosol] => 6-hydroxy-fluvastatin [extracellular space] + ADP [cytosol] + H+ [cytosol] + Phosphate [cytosol]

420. Oxidation of 3-alpha-iso-pravastatin to 7-hydroxy-3-alpha-iso-pravastatin in hepatocytes
   3-alpha-iso-pravastatin + H+ + NADPH + O2 => 7-hydroxy-3-alpha-iso-pravastatin + H2O + NADP+  (endoplasmic reticulum)
   Genes: CYP3A4

421. 7HPVSitr
   7-hydroxy-3-alpha-iso-pravastatin [endoplasmic reticulum] <=> 7-hydroxy-3-alpha-iso-pravastatin [cytosol]

422. Efflux of 7-hydroxy-3-alpha-iso-pravastatin into bile
   7-hydroxy-3-alpha-iso-pravastatin [cytosol] + ATP [cytosol] + H2O [cytosol] => 7-hydroxy-3-alpha-iso-pravastatin [extracellular space] + ADP [cytosol] + H+ [cytosol] + Phosphate [cytosol]
   Genes: ABCC2 or ABCG2 or ABCB11

423. Exit of 7-hydroxy-3-alpha-iso-pravastatin into hepatic vein
   7-hydroxy-3-alpha-iso-pravastatin [cytosol] <=> 7-hydroxy-3-alpha-iso-pravastatin [extracellular space]

424. Efflux of glucuronide-conjugate of 3-methoxy-acetaminophen into hepatic vein
   ATP [cytosol] + Glucuronide-conjugate of 3-methoxy-acetaminophen [cytosol] + H2O [cytosol] => ADP [cytosol] + Glucuronide-conjugate of 3-methoxy-acetaminophen [extracellular space] + H+ [cytosol] + Phosphate [cytosol]

425. Efflux of rosuvastatin-5S-lactone into bile
   ATP [cytosol] + H2O [cytosol] + Rosuvastatin-5S-lactone [cytosol] => ADP [cytosol] + H+ [cytosol] + Phosphate [cytosol] + Rosuvastatin-5S-lactone [extracellular space]
   Genes: ABCG2

426. Uptake of allopurinol by the enterocytes
   Allopurinol [extracellular space] + Sodium [extracellular space] => Allopurinol [cytosol] + Sodium [cytosol]
   Genes: SLC28A1 or SLC28A2 or SLC28A3

427. Efflux of AM1c-glucuronide into bile
   AM1c-glucuronide (cyclosporine) [cytosol] + ATP [cytosol] + H2O [cytosol] => ADP [cytosol] + AM1c-glucuronide (cyclosporine) [extracellular space] + H+ [cytosol] + Phosphate [cytosol]

428. Efflux of N-desmethyl-rosuvastatin into bile
   ATP [cytosol] + H2O [cytosol] + N-desmethyl-rosuvastatin [cytosol] => ADP [cytosol] + H+ [cytosol] + N-desmethyl-rosuvastatin [extracellular space] + Phosphate [cytosol]
   Genes: ABCG2

429. Efflux of pitavastatin-M3 into bile
   ATP [cytosol] + H2O [cytosol] + Pitavastatin-M3 [cytosol] => ADP [cytosol] + H+ [cytosol] + Phosphate [cytosol] + Pitavastatin-M3 [extracellular space]
   Genes: ABCG2

430. UDPRIBc
   H2O + NAD+ + UDP-D-glucuronate => CO2 + NADH + Udp-ribose  (cytosol)

431. AM1ACCSitr
   AM1Ac (cyclosporine) [cytosol] <=> AM1Ac (cyclosporine) [endoplasmic reticulum]

432. FVSTETitr
   Des-isopropyl-dihydro-fluvastatin-tetranor [cytosol] <=> Des-isopropyl-dihydro-fluvastatin-tetranor [endoplasmic reticulum]

433. Glucuronidation of des-isopropyl-dihydro-fluvastatin-tetranor
   Des-isopropyl-dihydro-fluvastatin-tetranor + UDP-D-glucuronate => Des-isopropyl-dihydro-fluvastatin-tetranor-glucuronide + H+ + UDP  (endoplasmic reticulum)

434. FVSTETGLUitr
   Des-isopropyl-dihydro-fluvastatin-tetranor-glucuronide [cytosol] <=> Des-isopropyl-dihydro-fluvastatin-tetranor-glucuronide [endoplasmic reticulum]

435. Exit of 12-hydroxy tacrolimus into portal blood
   12-HT or M-VI, 12-hydroxy tacrolimus [cytosol] <=> 12-HT or M-VI, 12-hydroxy tacrolimus [extracellular space]

436. Oxidation of 4-OH-midazolam to 1,4-Dihydroxy-midazolam in hepatocytes
   4-OH-midazolam + H+ + NADPH + O2 => 1,4-Dihydroxy-midazolam + H2O + NADP+  (endoplasmic reticulum)
   Genes: CYP3A4 or CYP3A5

437. 14HMDZitr
   1,4-Dihydroxy-midazolam [endoplasmic reticulum] <=> 1,4-Dihydroxy-midazolam [cytosol]

438. Efflux of 1,4-Dihydroxy-midazolam into hepatic vein
   1,4-Dihydroxy-midazolam [cytosol] <=> 1,4-Dihydroxy-midazolam [extracellular space]

439. Oxidation of 1-OH-midazolam to 1,4-Dihydroxy-midazolam in hepatocytes
   1'-OH-midazolam + H+ + NADPH + O2 => 1,4-Dihydroxy-midazolam + H2O + NADP+  (endoplasmic reticulum)
   Genes: CYP3A4 or CYP3A5

440. Oxidation of gliclazide to 4-beta-OH-gliclazide in hepatocytes
   Gliclazide + H+ + NADPH + O2 => 4-beta-OH-gliclazide + H2O + NADP+  (endoplasmic reticulum)

441. 4BHGLZitr
   4-beta-OH-gliclazide [endoplasmic reticulum] <=> 4-beta-OH-gliclazide [cytosol]

442. Excretion of 4-beta-OH-gliclazide into hepatic vein
   4-beta-OH-gliclazide [cytosol] <=> 4-beta-OH-gliclazide [extracellular space]

443. Excretion of 4-beta-OH-gliclazide into bile
   4-beta-OH-gliclazide [cytosol] + ATP [cytosol] + H2O [cytosol] => 4-beta-OH-gliclazide [extracellular space] + ADP [cytosol] + H+ [cytosol] + Phosphate [cytosol]

444. Glucuronidation of 1-OH-midazolam in enterocytes
   1'-OH-midazolam + UDP-D-glucuronate => 1'-OH-midazolam-glucuronide + H+ + UDP  (endoplasmic reticulum)
   Genes: UGT1A4 or UGT2B4 or UGT2B7

445. Excretion of 6-alpha-OH-gliclazide into bile
   6-alpha-OH-gliclazide [cytosol] + ATP [cytosol] + H2O [cytosol] => 6-alpha-OH-gliclazide [extracellular space] + ADP [cytosol] + H+ [cytosol] + Phosphate [cytosol]

446. Excretion of 6-alpha-OH-gliclazide into hepatic vein
   6-alpha-OH-gliclazide [cytosol] <=> 6-alpha-OH-gliclazide [extracellular space]

447. Oxidation of gliclazide to 6-alpha-OH-gliclazide in hepatocytes
   Gliclazide + H+ + NADPH + O2 => 6-alpha-OH-gliclazide + H2O + NADP+  (endoplasmic reticulum)

448. 6AHGLZitr
   6-alpha-OH-gliclazide [endoplasmic reticulum] <=> 6-alpha-OH-gliclazide [cytosol]

449. Excretion of 6-beta-OH-gliclazide into bile
   6-beta-OH-gliclazide [cytosol] + ATP [cytosol] + H2O [cytosol] => 6-beta-OH-gliclazide [extracellular space] + ADP [cytosol] + H+ [cytosol] + Phosphate [cytosol]

450. Excretion of 6-beta-OH-gliclazide into hepatic vein
   6-beta-OH-gliclazide [cytosol] <=> 6-beta-OH-gliclazide [extracellular space]

451. Release of 3-hydroxy-lovastatin acid form into bile
   3''-hydroxy-lovastatin acid form [cytosol] + ATP [cytosol] + H2O [cytosol] => 3''-hydroxy-lovastatin acid form [extracellular space] + ADP [cytosol] + H+ [cytosol] + Phosphate [cytosol]

452. Excretion of 7-alpha-OH-gliclazide into hepatic vein
   7-alpha-OH-gliclazide [cytosol] <=> 7-alpha-OH-gliclazide [extracellular space]

453. Excretion of 7-beta-OH-gliclazide into bile
   7-beta-OH-gliclazide [cytosol] + ATP [cytosol] + H2O [cytosol] => 7-beta-OH-gliclazide [extracellular space] + ADP [cytosol] + H+ [cytosol] + Phosphate [cytosol]

454. Excretion of 7-beta-OH-gliclazide into hepatic vein
   7-beta-OH-gliclazide [cytosol] <=> 7-beta-OH-gliclazide [extracellular space]

455. Efflux of AM1-cyclosporine into bile
   AM1 (cyclosporine) [cytosol] + ATP [cytosol] + H2O [cytosol] => ADP [cytosol] + AM1 (cyclosporine) [extracellular space] + H+ [cytosol] + Phosphate [cytosol]

456. Efflux of AM1 (cyclosporine) into portal blood
   AM1 (cyclosporine) [cytosol] <=> AM1 (cyclosporine) [extracellular space]

457. Excretion of 7-beta-OH-gliclazide-glucuronide into bile
   7-beta-OH-gliclazide-glucuronide [cytosol] + ATP [cytosol] + H2O [cytosol] => 7-beta-OH-gliclazide-glucuronide [extracellular space] + ADP [cytosol] + H+ [cytosol] + Phosphate [cytosol]

458. Excretion of 7-beta-OH-gliclazide-glucuronide into hepatic vein
   7-beta-OH-gliclazide-glucuronide [cytosol] <=> 7-beta-OH-gliclazide-glucuronide [extracellular space]

459. Glucuronidation of 7-beta-OH-gliclazide-glucuronide in hepatocytes
   7-beta-OH-gliclazide + UDP-D-glucuronate => 7-beta-OH-gliclazide-glucuronide + H+ + UDP  (endoplasmic reticulum)

460. 7BHGLZGLCitr
   7-beta-OH-gliclazide-glucuronide [endoplasmic reticulum] <=> 7-beta-OH-gliclazide-glucuronide [cytosol]

461. Excretion of carboxy-gliclazide into bile
   ATP [cytosol] + Carboxy-gliclazide [cytosol] + H2O [cytosol] => ADP [cytosol] + Carboxy-gliclazide [extracellular space] + H+ [cytosol] + Phosphate [cytosol]

462. Excretion of carboxy-gliclazide into hepatic vein
   Carboxy-gliclazide [cytosol] <=> Carboxy-gliclazide [extracellular space]

463. Oxidation of methyl-hydroxy-gliclazide to carboxy-gliclazide in hepatocytes
   Methyl-hydroxy-gliclazide + O2 => Carboxy-gliclazide + H2O + H+  (endoplasmic reticulum)

464. CRGLZitr
   Carboxy-gliclazide [endoplasmic reticulum] <=> Carboxy-gliclazide [cytosol]

465. Efflux of acetaminophen by P-gp from the enterocytes into lumen
   Acetaminophen/paracetamol [cytosol] + ATP [cytosol] + H2O [cytosol] => Acetaminophen/paracetamol [extracellular space] + ADP [cytosol] + H+ [cytosol] + Phosphate [cytosol]
   Genes: ABCB1

466. Uptake of acetaminophen by enterocytes
   Acetaminophen/paracetamol [extracellular space] <=> Acetaminophen/paracetamol [cytosol]

467. ACMPitr
   Acetaminophen/paracetamol [cytosol] <=> Acetaminophen/paracetamol [endoplasmic reticulum]

468. Glucuronidation of acetaminophen in hepatocytes
   Acetaminophen/paracetamol + UDP-D-glucuronate => Acetaminophen glucuronide + H+ + UDP  (endoplasmic reticulum)
   Genes: UGT1A9 or UGT1A6 or UGT1A1

469. ACMPGLUitr
   Acetaminophen glucuronide [endoplasmic reticulum] <=> Acetaminophen glucuronide [cytosol]

470. Efflux of acetaminophen-glucuronide-conjugate from enterocytes into portal blood
   Acetaminophen glucuronide [cytosol] + ATP [cytosol] + H2O [cytosol] => Acetaminophen glucuronide [extracellular space] + ADP [cytosol] + H+ [cytosol] + Phosphate [cytosol]
   Genes: ABCC3

471. Uptake of acetaminophen-glucuronide-conjugate by the hepatocytes
   Acetaminophen glucuronide [extracellular space] + ATP [cytosol] + H2O [cytosol] => Acetaminophen glucuronide [cytosol] + ADP [cytosol] + H+ [cytosol] + Phosphate [cytosol]
   Genes: ABCC3

472. Oxidation of acetaminophen to 3-OH-acetaminophen in hepatocytes
   Acetaminophen/paracetamol + H+ + NADPH + O2 => 3-hydroxy-acetaminophen + H2O + NADP+  (endoplasmic reticulum)
   Genes: CYP2A6 or CYP2E1

473. NAPQIhr
   Acetaminophen/paracetamol + H+ + NADPH + O2 => H2O + NADP+ + NAPQI  (endoplasmic reticulum)

474. Uptake of acetaminophen by the hepatocytes
   Acetaminophen/paracetamol [extracellular space] + ATP [cytosol] + H2O [cytosol] => Acetaminophen/paracetamol [cytosol] + ADP [cytosol] + H+ [cytosol] + Phosphate [cytosol]
   Genes: ABCC3

475. Uptake of acetaminophen-glutathione-conjugate into the enterocytes
   Acetaminophen-glutathione-conjugate [extracellular space] <=> Acetaminophen-glutathione-conjugate [cytosol]

476. Efflux of acetaminophen-glutathione-conjugate from enterocytes into portal blood
   Acetaminophen-glutathione-conjugate [cytosol] + ATP [cytosol] + H2O [cytosol] => Acetaminophen-glutathione-conjugate [extracellular space] + ADP [cytosol] + H+ [cytosol] + Phosphate [cytosol]
   Genes: ABCC3

477. Uptake of acetaminophen-glutathione-conjugate by the hepatocytes
   Acetaminophen-glutathione-conjugate [extracellular space] + ATP [cytosol] + H2O [cytosol] => Acetaminophen-glutathione-conjugate [cytosol] + ADP [cytosol] + H+ [cytosol] + Phosphate [cytosol]
   Genes: ABCC3

478. ACMPGLUTitr
   Acetaminophen-glutathione-conjugate [cytosol] <=> Acetaminophen-glutathione-conjugate [endoplasmic reticulum]

479. ACMPGLUTTRsc
   Acetaminophen-glutathione-conjugate => Cysteine-conjugate-acetaminophen + L-Glutamate + Glycine  (endoplasmic reticulum)

480. CYSACMPitr
   Cysteine-conjugate-acetaminophen [endoplasmic reticulum] <=> Cysteine-conjugate-acetaminophen [cytosol]

481. Efflux of cysteine-conjugate-acetaminophen into hepatic vein
   ATP [cytosol] + Cysteine-conjugate-acetaminophen [cytosol] + H2O [cytosol] => ADP [cytosol] + Cysteine-conjugate-acetaminophen [extracellular space] + H+ [cytosol] + Phosphate [cytosol]

482. Acetylation of cysteine-conjugate-acetaminophen in hepatocytes
   Acetyl-CoA + Cysteine-conjugate-acetaminophen => CoA + H+ + Acetaminophen-mercapturate-conjugate/N-acetyl-cysteine-acetaminophen  (cytosol)

483. Efflux of acetaminophen-mercapturate-conjugate from enterocytes into portal blood
   ATP [cytosol] + H2O [cytosol] + Acetaminophen-mercapturate-conjugate/N-acetyl-cysteine-acetaminophen [cytosol] => ADP [cytosol] + H+ [cytosol] + Acetaminophen-mercapturate-conjugate/N-acetyl-cysteine-acetaminophen [extracellular space] + Phosphate [cytosol]
   Genes: ABCC3

484. Uptake of acetaminophen-mercapturate-conjugate by the hepatocytes
   ATP [cytosol] + H2O [cytosol] + Acetaminophen-mercapturate-conjugate/N-acetyl-cysteine-acetaminophen [extracellular space] => ADP [cytosol] + H+ [cytosol] + Acetaminophen-mercapturate-conjugate/N-acetyl-cysteine-acetaminophen [cytosol] + Phosphate [cytosol]
   Genes: ABCC3

485. GLYitr
   Glycine [endoplasmic reticulum] <=> Glycine [cytosol]

486. Oxidation of AM9 to AM19 (cyclosporine) in hepatocytes
   AM9 (cyclosporine) + H+ + NADPH + O2 => AM19 (cyclosporine) + H2O + NADP+  (endoplasmic reticulum)

487. AM19CSitr
   AM19 (cyclosporine) [endoplasmic reticulum] <=> AM19 (cyclosporine) [cytosol]

488. Efflux of AM19-cyclosporine into bile
   AM19 (cyclosporine) [cytosol] + ATP [cytosol] + H2O [cytosol] => ADP [cytosol] + AM19 (cyclosporine) [extracellular space] + H+ [cytosol] + Phosphate [cytosol]

489. Efflux of AM19-cyclosporine into hepatic vein
   AM19 (cyclosporine) [cytosol] <=> AM19 (cyclosporine) [extracellular space]

490. Formation of AM1A-cyclosporine in hepatocytes
   AM1AL (cyclosporine) + NADPH + O2 => AM1A (cyclosporine) + H2O + NADP+  (endoplasmic reticulum)

491. AM1ACSitr
   AM1A (cyclosporine) [endoplasmic reticulum] <=> AM1A (cyclosporine) [cytosol]

492. Efflux of AM1A-cyclosporine into bile
   AM1A (cyclosporine) [cytosol] + ATP [cytosol] + H2O [cytosol] => ADP [cytosol] + AM1A (cyclosporine) [extracellular space] + H+ [cytosol] + Phosphate [cytosol]

493. Efflux of AM1A (cyclosporine) into portal blood
   AM1A (cyclosporine) [cytosol] <=> AM1A (cyclosporine) [extracellular space]

494. Uptake of cyclosporine by the enterocytes
   Cyclosporine [extracellular space] <=> Cyclosporine [cytosol]

495. CSAitr
   Cyclosporine [cytosol] <=> Cyclosporine [endoplasmic reticulum]

496. Oxidation of cyclosporine to AM1c in hepatocytes
   Cyclosporine + H+ + NADPH + O2 => AM1c (cyclosporine) + H2O + NADP+  (endoplasmic reticulum)

497. Oxidation of AM1c to AM1c9 in hepatocytes (alternative mechanism)
   AM1c (cyclosporine) + H+ + NADPH + O2 => AM1c9 (cyclosporine) + H2O + NADP+  (endoplasmic reticulum)

498. AM1C9CSitr
   AM1c9 (cyclosporine) [endoplasmic reticulum] <=> AM1c9 (cyclosporine) [cytosol]

499. Efflux of AM1c9-cyclosporine into bile
   AM1c9 (cyclosporine) [cytosol] + ATP [cytosol] + H2O [cytosol] => ADP [cytosol] + AM1c9 (cyclosporine) [extracellular space] + H+ [cytosol] + Phosphate [cytosol]

500. Efflux of AM1c9-cyclosporine into hepatic vein
   AM1c9 (cyclosporine) [cytosol] <=> AM1c9 (cyclosporine) [extracellular space]

501. Glucuronidation of AM1c in hepatocytes
   AM1c (cyclosporine) + UDP-D-glucuronate => AM1c-glucuronide (cyclosporine) + H+ + UDP  (endoplasmic reticulum)

502. Oxidation of AM1c to AM1Ac in hepatocytes (alternative mechanism)
   AM1c (cyclosporine) + O2 => AM1Ac (cyclosporine) + H2O + H+  (endoplasmic reticulum)

503. AM1CCSitr
   AM1c (cyclosporine) [endoplasmic reticulum] <=> AM1c (cyclosporine) [cytosol]

504. Efflux of AM1c-cyclosporine into bile
   AM1c (cyclosporine) [cytosol] + ATP [cytosol] + H2O [cytosol] => ADP [cytosol] + AM1c (cyclosporine) [extracellular space] + H+ [cytosol] + Phosphate [cytosol]

505. Efflux of AM1c-cyclosporine into hepatic vein
   AM1c (cyclosporine) [cytosol] <=> AM1c (cyclosporine) [extracellular space]

506. Oxidation of cyclosporine to AM1 in hepatocytes
   Cyclosporine + H+ + NADPH + O2 => AM1 (cyclosporine) + H2O + NADP+  (endoplasmic reticulum)
   Genes: CYP3A4 or CYP3A5

507. Alternative pathway for formation of AM19 from AM1 in hepatocytes
   AM1 (cyclosporine) + H+ + NADPH + O2 => AM19 (cyclosporine) + H2O + NADP+  (endoplasmic reticulum)
   Genes: CYP3A4 or CYP3A5

508. AM1CSAitr
   AM1 (cyclosporine) [endoplasmic reticulum] <=> AM1 (cyclosporine) [cytosol]

509. Formation of AM1AL-cyclosporine in hepatocytes
   AM1 (cyclosporine) + NADP+ => AM1AL (cyclosporine) + H+ + NADPH  (cytosol)

510. Efflux of AM1AL-cyclosporine into bile
   AM1AL (cyclosporine) [cytosol] + ATP [cytosol] + H2O [cytosol] => ADP [cytosol] + AM1AL (cyclosporine) [extracellular space] + H+ [cytosol] + Phosphate [cytosol]

511. Efflux of AM1AL (cyclosporine) into portal blood
   AM1AL (cyclosporine) [cytosol] <=> AM1AL (cyclosporine) [extracellular space]

512. AM1ALCSitr
   AM1AL (cyclosporine) [cytosol] <=> AM1AL (cyclosporine) [endoplasmic reticulum]

513. Oxidation of cyclosporine to AM9 in hepatocytes
   Cyclosporine + H+ + NADPH + O2 => AM9 (cyclosporine) + H2O + NADP+  (endoplasmic reticulum)
   Genes: CYP3A4 or CYP3A5

514. AM9CSAitr
   AM9 (cyclosporine) [endoplasmic reticulum] <=> AM9 (cyclosporine) [cytosol]

515. Efflux of AM9-cyclosporine into bile
   AM9 (cyclosporine) [cytosol] + ATP [cytosol] + H2O [cytosol] => ADP [cytosol] + AM9 (cyclosporine) [extracellular space] + H+ [cytosol] + Phosphate [cytosol]

516. Efflux of AM9 (cyclosporine) into portal blood
   AM9 (cyclosporine) [cytosol] <=> AM9 (cyclosporine) [extracellular space]

517. Efflux of cyclosporine by P-gp from the enterocytes into lumen
   ATP [cytosol] + Cyclosporine [cytosol] + H2O [cytosol] => ADP [cytosol] + Cyclosporine [extracellular space] + H+ [cytosol] + Phosphate [cytosol]
   Genes: ABCB1

518. Excretion of dehydro-gliclazide into bile
   ATP [cytosol] + Dehydro-gliclazide [cytosol] + H2O [cytosol] => ADP [cytosol] + Dehydro-gliclazide [extracellular space] + H+ [cytosol] + Phosphate [cytosol]

519. Excretion of dehydro-gliclazide into hepatic vein
   Dehydro-gliclazide [cytosol] <=> Dehydro-gliclazide [extracellular space]

520. Dehydrogenation of gliclazide to dehydro-gliclazide in hepatocytes
   Gliclazide + NADP+ => Dehydro-gliclazide + H+ + NADPH  (cytosol)

521. Excretion of gliclazide into bile
   ATP [cytosol] + Gliclazide [cytosol] + H2O [cytosol] => ADP [cytosol] + Gliclazide [extracellular space] + H+ [cytosol] + Phosphate [cytosol]

522. Uptake of gliclazide into enterocytes
   Gliclazide [extracellular space] <=> Gliclazide [cytosol]

523. GLZitr
   Gliclazide [cytosol] <=> Gliclazide [endoplasmic reticulum]

524. Oxidation of gliclazide to methyl-hydroxy-gliclazide in hepatocytes
   Gliclazide + H+ + NADPH + O2 => H2O + Methyl-hydroxy-gliclazide + NADP+  (endoplasmic reticulum)
   Genes: CYP2C9 or CYP2C18 or CYP2C19

525. MHGLZitr
   Methyl-hydroxy-gliclazide [endoplasmic reticulum] <=> Methyl-hydroxy-gliclazide [cytosol]

526. Excretion of Methyl-hydroxy-gliclazide into bile
   ATP [cytosol] + H2O [cytosol] + Methyl-hydroxy-gliclazide [cytosol] => ADP [cytosol] + H+ [cytosol] + Methyl-hydroxy-gliclazide [extracellular space] + Phosphate [cytosol]

527. Excretion of Methyl-hydroxy-gliclazide into hepatic vein
   Methyl-hydroxy-gliclazide [cytosol] <=> Methyl-hydroxy-gliclazide [extracellular space]

528. Oxidation of gliclazide to 6-beta-OH-gliclazide in hepatocytes
   Gliclazide + H+ + NADPH + O2 => 6-beta-OH-gliclazide + H2O + NADP+  (endoplasmic reticulum)
   Genes: CYP2C9 or CYP2C8 or CYP2D6 or CYP2C19

529. 6BHGLZitr
   6-beta-OH-gliclazide [endoplasmic reticulum] <=> 6-beta-OH-gliclazide [cytosol]

530. Glucuronidation of 6-beta-OH-gliclazide-glucuronide in hepatocytes
   6-beta-OH-gliclazide + UDP-D-glucuronate => 6-beta-OH-gliclazide-glucuronide + H+ + UDP  (endoplasmic reticulum)

531. 6BHGLZGLCitr
   6-beta-OH-gliclazide-glucuronide [endoplasmic reticulum] <=> 6-beta-OH-gliclazide-glucuronide [cytosol]

532. Excretion of 6-beta-OH-gliclazide-glucuronide into bile
   6-beta-OH-gliclazide-glucuronide [cytosol] + ATP [cytosol] + H2O [cytosol] => 6-beta-OH-gliclazide-glucuronide [extracellular space] + ADP [cytosol] + H+ [cytosol] + Phosphate [cytosol]

533. Excretion of 6-beta-OH-gliclazide-glucuronide into hepatic vein
   6-beta-OH-gliclazide-glucuronide [cytosol] <=> 6-beta-OH-gliclazide-glucuronide [extracellular space]

534. Oxidation of gliclazide to 7-alpha-OH-gliclazide in hepatocytes
   Gliclazide + H+ + NADPH + O2 => 7-alpha-OH-gliclazide + H2O + NADP+  (endoplasmic reticulum)

535. 7AHGLZitr
   7-alpha-OH-gliclazide [endoplasmic reticulum] <=> 7-alpha-OH-gliclazide [cytosol]

536. Excretion of 7-alpha-OH-gliclazide into bile
   7-alpha-OH-gliclazide [cytosol] + ATP [cytosol] + H2O [cytosol] => 7-alpha-OH-gliclazide [extracellular space] + ADP [cytosol] + H+ [cytosol] + Phosphate [cytosol]

537. Oxidation of gliclazide to 7-beta-OH-gliclazide in hepatocytes
   Gliclazide + H+ + NADPH + O2 => 7-beta-OH-gliclazide + H2O + NADP+  (endoplasmic reticulum)
   Genes: CYP2C19 or CYP2C8 or CYP2C9

538. 7BHGLZitr
   7-beta-OH-gliclazide [endoplasmic reticulum] <=> 7-beta-OH-gliclazide [cytosol]

539. Reconversion of open acid form to lactone form of lovastatin
   ATP + Lovastatin-hydroxyacid form => AMP + Lovastatin lactone form + Diphosphate  (cytosol)

540. Conversion of pro-durg lovastatin to active hydroxyacid form in hepatocytes
   H2O + Lovastatin lactone form => H+ + Lovastatin-hydroxyacid form  (cytosol)
   Genes: PON3

541. Efflux of lovastatin acid by P-gp from the enterocytes into lumen
   ATP [cytosol] + H2O [cytosol] + Lovastatin-hydroxyacid form [cytosol] => ADP [cytosol] + H+ [cytosol] + Lovastatin-hydroxyacid form [extracellular space] + Phosphate [cytosol]
   Genes: ABCB1

542. LVSTACIDitr
   Lovastatin-hydroxyacid form [cytosol] <=> Lovastatin-hydroxyacid form [endoplasmic reticulum]

543. Hydroxylation of lovastatin-hydroxyacid form to 6-beta-hydroxy-lovastatin-acid form
   H+ + Lovastatin-hydroxyacid form + NADPH + O2 => 6'-exomethylene-lovastatin-acid form + 2 H2O + NADP+  (endoplasmic reticulum)
   Genes: CYP3A4 or CYP3A5 or CYP2C8

544. Hydroxylation of lovastatin-hydroxyacid form to 6-beta-hydroxy-lovastatin-acid form
   H+ + Lovastatin-hydroxyacid form + NADPH + O2 => 6'-beta-hydroxy-lovastatin-acid form + H2O + NADP+  (endoplasmic reticulum)
   Genes: CYP3A4 or CYP3A5 or CYP2C8

545. Efflux of lovastatin lactone by P-gp from the enterocytes into lumen
   ATP [cytosol] + H2O [cytosol] + Lovastatin lactone form [cytosol] => ADP [cytosol] + H+ [cytosol] + Lovastatin lactone form [extracellular space] + Phosphate [cytosol]
   Genes: ABCB1

546. Uptake of lovastatin by enterocytes
   Lovastatin lactone form [extracellular space] <=> Lovastatin lactone form [cytosol]

547. LVSTitr
   Lovastatin lactone form [cytosol] <=> Lovastatin lactone form [endoplasmic reticulum]

548. Oxidation of lovastatin to 3-hydroxy-lovastatin in hepatocytes
   H+ + Lovastatin lactone form + NADPH + O2 => 3''-hydroxy-lovastatin lactone form + H2O + NADP+  (endoplasmic reticulum)
   Genes: CYP3A4 or CYP3A5 or CYP2C8

549. 3HLVSTitr
   3''-hydroxy-lovastatin lactone form [endoplasmic reticulum] <=> 3''-hydroxy-lovastatin lactone form [cytosol]

550. Conversion of 3-hydroxy-lovastatin lactone to acid form
   3''-hydroxy-lovastatin lactone form + H2O => 3''-hydroxy-lovastatin acid form + H+  (cytosol)
   Genes: PON3

551. Oxidation of lovastatin to 6-beta-hydroxy-lovastatin in hepatocytes
   H+ + Lovastatin lactone form + NADPH + O2 => 6'-beta-hydroxy-lovastatin lactone form + H2O + NADP+  (endoplasmic reticulum)
   Genes: CYP3A4 or CYP3A5 or CYP2C8

552. Oxidation of lovastatin to 6-exomethylene-lovastatin in hepatocytes
   H+ + Lovastatin lactone form + NADPH + O2 => 6'-exomethylene-lovastatin lactone form + 2 H2O + NADP+  (endoplasmic reticulum)
   Genes: CYP3A4 or CYP3A5 or CYP2C8

553. Efflux of midazolam by P-gp from the enterocytes into lumen
   ATP [cytosol] + H2O [cytosol] + Midazolam [cytosol] => ADP [cytosol] + H+ [cytosol] + Midazolam [extracellular space] + Phosphate [cytosol]
   Genes: ABCB1

554. Uptake of midazolam by enterocytes
   Midazolam [extracellular space] <=> Midazolam [cytosol]

555. MDZitr
   Midazolam [cytosol] <=> Midazolam [endoplasmic reticulum]

556. Oxidation of midazolam to 4-OH-midazolam in hepatocytes
   H+ + Midazolam + NADPH + O2 => 4-OH-midazolam + H2O + NADP+  (endoplasmic reticulum)
   Genes: CYP3A4 or CYP3A5

557. 4OHMDZitr
   4-OH-midazolam [endoplasmic reticulum] <=> 4-OH-midazolam [cytosol]

558. Efflux of 4-OH-midazolam into hepatic vein
   4-OH-midazolam [cytosol] <=> 4-OH-midazolam [extracellular space]

559. Glucuronidation of 4-OH-midazolam in enterocytes
   4-OH-midazolam + UDP-D-glucuronate => 4-OH-midazolam-glucuronide + H+ + UDP  (endoplasmic reticulum)
   Genes: UGT1A4 or UGT2B4 or UGT2B7

560. 4HMDGLUCitr
   4-OH-midazolam-glucuronide [endoplasmic reticulum] <=> 4-OH-midazolam-glucuronide [cytosol]

561. Efflux of 4-OH-midazolam-glucuronide into hepatic vein
   4-OH-midazolam-glucuronide [cytosol] <=> 4-OH-midazolam-glucuronide [extracellular space]

562. Oxidation of midazolam to 1-OH-midazolam in hepatocytes
   H+ + Midazolam + NADPH + O2 => 1'-OH-midazolam + H2O + NADP+  (endoplasmic reticulum)
   Genes: CYP3A4 or CYP3A5

563. 1OHMDZitr
   1'-OH-midazolam [endoplasmic reticulum] <=> 1'-OH-midazolam [cytosol]

564. Efflux of 1-OH-midazolam into portal blood
   1'-OH-midazolam [cytosol] <=> 1'-OH-midazolam [extracellular space]

565. MDZGLChr
   Midazolam + UDP-D-glucuronate => Midazolam-glucuronide + UDP  (endoplasmic reticulum)

566. MDZGLCitr
   Midazolam-glucuronide [endoplasmic reticulum] <=> Midazolam-glucuronide [cytosol]

567. Efflux of midazolam-glucuronide into hepatic vein
   Midazolam-glucuronide [cytosol] <=> Midazolam-glucuronide [extracellular space]

568. TACRitr
   Tacrolimus [cytosol] <=> Tacrolimus [endoplasmic reticulum]

569. Oxidation of tacrolimus in hepatocytes
   H+ + NADPH + O2 + Tacrolimus => 12-HT or M-VI, 12-hydroxy tacrolimus + H2O + NADP+  (endoplasmic reticulum)
   Genes: CYP3A4 or CYP3A5

570. 12HTACRitr
   12-HT or M-VI, 12-hydroxy tacrolimus [endoplasmic reticulum] <=> 12-HT or M-VI, 12-hydroxy tacrolimus [cytosol]

571. Efflux of 12-hydroxy tacrolimus into intestinal lumen by ABC transporter
   12-HT or M-VI, 12-hydroxy tacrolimus [cytosol] + ATP [cytosol] + H2O [cytosol] => 12-HT or M-VI, 12-hydroxy tacrolimus [extracellular space] + ADP [cytosol] + H+ [cytosol] + Phosphate [cytosol]

572. Uptake of tacrolimus by enterocytes
   Tacrolimus [extracellular space] <=> Tacrolimus [cytosol]

573. Efflux of tacrolimus into intestinal lumen by P-gp
   ATP [cytosol] + H2O [cytosol] + Tacrolimus [cytosol] => ADP [cytosol] + H+ [cytosol] + Phosphate [cytosol] + Tacrolimus [extracellular space]
   Genes: ABCB1

Subsystem: Drug metabolism